Ortholog: microRNA 107
KEGG ortholog K17396
Symbol: MIR107

[Pathways]
  MicroRNAs in cancer (map05206)

[Functional classification]
  KEGG Orthology (KO) > Brite Hierarchies > Protein families: signaling and cellular processes > Exosome
  KEGG Orthology (KO) > Brite Hierarchies > RNA family > Non-coding RNAs
  Exosome > Exosomal RNA > Exosomal RNA of haemopoietic cells
  Exosome > Exosomal RNA > Exosomal RNA of ovarian cancer cells
  Non-coding RNAs > Other eukaryotic RNA > Micro RNA

[Genes in model organisms]
  Homo sapiens (human): MIR107
  Mus musculus (house mouse): Mir107
  Rattus norvegicus (rat): Mir107
  Danio rerio (zebrafish): dre-mir-107

[References]
  Finnerty JR et al. The miR-15/107 group of microRNA genes: evolutionary biology, cellular functions, and roles in human diseases. J Mol Biol 402:491-509 (2010) doi:10.1016/j.jmb.2010.07.051
